Pathway figure: NO signalling and metabolic syndrome-related pathways
Paper: Cardiac NO signalling in the metabolic syndrome. O Pechánová, et al. Br J Pharmacol. 2015 Mar;172(6):1415-1433. PMC4369254, F1

Caption: NO signalling and metabolic syndrome-related pathways. ROS generated by NADPH oxidases and other sources (e.g. mitochondria, XO, uncoupled NOS, among others) leads to increased NF-κB activity followed by eNOS and iNOS up-regulation. eNOS produces NO which prevents activation of both NADPH oxidase and NF-κB. The leptin/STAT3 pathway may also up-regulate the gene for iNOS whereas the leptin/JAK2/IRS-1 pathway increases eNOS activity via Akt stimulation, as does insulin. Increased circulating free fatty acids lead to ceramide elevation with increasing effects on NADPH oxidase activity and diminishing effects on Akt activation. NO produced by neuronal NOS (nNOS) and putative mtNOS may affect heart function in metabolic syndrome by different specific routes.
